prostaglandin H1 (cpd41708) in ModelSEED biochemistry

formula C20H33O5, charge -1; SMILES CCCCC[C@H](O)/C=C/[C@@H]1[C@@H](CCCCCCC(=O)[O-])[C@@H]2C[C@H]1OO2; InChIKey NTAYABHEVAQSJS-CDIPTNKSSA-M

Synonyms: 7-{(1R,4S,5R,6R)-6-[(1E,3S)-3-hydroxyoct-1-en-1-yl]-2,3-dioxabicyclo[2.2.1]heptan-5-yl}heptanoate; 9,11-epi-dioxy-15-hydroxy-(9alpha,11alpha,13E,15S)-prost-13-en-1-oate; 9alpha,11alpha-epidioxy-15(S)-hydroxy-13-trans-prostenoate; PGH1

MetaCyc CPD-24676; ChEBI 90793

Formed in:
- 2 H+ + Donor-H2 + prostaglandin G1 <=> H2O + Sulfur-Acceptors + prostaglandin H1 (rxn52956)
- 2 O2 + 8,11,14-Icosatrienoate + Donor-H2 <=> H2O + Acceptor + prostaglandin H1 (rxn58765)
- Donor-H2 + prostaglandin G1 <=> H2O + Acceptor + prostaglandin H1 (rxn59002)
Consumed in:
- O2 + prostaglandin H1 + reduced [NADPH--hemoprotein reductase] <=> H2O + H+ + 19-hydroxyprostaglandin H1 + oxidized [NADPH--hemoprotein reductase] (rxn52690)
- prostaglandin H1 => Alprostadil (rxn52957)
- prostaglandin H1 => Prostaglandin D1 (rxn52958)
- Red-Thioredoxin + prostaglandin H1 <=> Prostaglandin F1alpha + Ox-Thioredoxin (rxn57507)
- prostaglandin H1 <=> thromboxane A1 (rxn60244)